Complex: CRBN-DDB1-CUL4A-RBX1 E3 ubiquitin ligase
Species: Homo sapiens
Database: CORUM
Description: Half a century ago, thalidomide was widely prescribed to pregnant women as a sedative but was found to be teratogenic, causing multiple birth defects. Cereblon (CRBN) was identified as a thalidomide-binding protein. Thalidomide initiates its teratogenic effects by binding to CRBN and inhibiting the associated ubiquitin ligase activity.
Synonyms: CRBN-DDB1-CUL4A-ROC1 E3 ubiquitin ligase
Functions: ubiquitin ligase complex; system development; ubiquitin protein ligase activity
Drugs: Thalidomide interacts directly with CRBN and indirectly with DDB1 through its interaction with CRBN. Thalidomide inhibits E3 function of the CRBN-containing complex by directly binding to CRBN. Using ubiquination activity experiments in HEK293 cells, it was shown that thalidomide inhibits the activity of the CRBN-DDB1-CUL4A-RBX1 E3 ubiquitin ligase (PMID: 20223979)
Cell line: HeLa cells, HEK 293T cells
Purification: anti tag coimmunoprecipitation
Reference: PMID 20223979

Subunits (4):
- CRBN (cereblon): Protein cereblon
- CUL4A (cullin 4A): Cullin-4A
- DDB1 (damage specific DNA binding protein 1): DNA damage-binding protein 1
- RBX1 (ring-box 1): E3 ubiquitin-protein ligase RBX1
